Ligand: BAY-299
Type: synthetic organic

Targets:
- bromodomain containing 1 [BRD1] (inhibitor, inhibition; pIC50 8.2; human)
- TATA-box binding protein associated factor 1 [TAF1] (inhibitor, inhibition; pIC50 7.9; human)